Phycoerythrin
Homo sapiens, Comparative Toxicogenomics Database, MeSH D010799

Effects on cell and tissue processes:
- [alpha-solanine results in increased positive regulation of protein oxidation] which results in increased oxidation of Phycoerythrin, in Hep G2 Cells (PMID 34655286)
